5-phosphooxy-L-lysine phospho-lyase
EC 4.2.3.134
Class: Lyases > Carbon-oxygen lyases > Acting on phosphates
Systematic name: (5R)-5-phosphooxy-L-lysine phosphate-lyase (deaminating; (S)-2-amino-6-oxohexanoate-forming)
Also called: 5-phosphohydroxy-L-lysine ammoniophospholyase; AGXT2L2 (gene name); (5R)-5-phosphonooxy-L-lysine phosphate-lyase (deaminating; (S)-2-amino-6-oxohexanoate-forming); 5-phosphonooxy-L-lysine phospho-lyase

Reaction
  (5R)-5-phosphooxy-L-lysine + H2O = (S)-2-amino-6-oxohexanoate + NH3 + phosphate

Reactions in KEGG
  5-Phosphooxy-L-lysine + H2O <=> L-2-Aminoadipate 6-semialdehyde + Ammonia + Orthophosphate (R10270)

Substrates
  (5R)-5-phosphooxy-L-lysine; H2O

Products
  (S)-2-amino-6-oxohexanoate; NH3; phosphate

Pathways
  Lysine degradation (map00310)
  Metabolic pathways (map01100)

Comment
  A pyridoxal-phosphate protein. Has no activity with phosphoethanolamine (cf. EC 4.2.3.2, ethanolamine-phosphate phospho-lyase).

Orthologs
  5-phosphonooxy-L-lysine phospho-lyase (AGXT2L2, K18202): human PHYKPL

History
  EC 4.2.3.134 created 2012

References
  Tsai CH and Henderson LM. Degradation of O-phosphohydroxylysine by rat liver. Purification of the phospho-lyase. J Biol Chem 249:5784-9 (1974) PMID:4412716
  Veiga-da-Cunha M et al. Molecular identification of hydroxylysine kinase and of ammoniophospholyases acting on 5-phosphohydroxy-L-lysine and phosphoethanolamine. J Biol Chem 287:7246-55 (2012) PMID:22241472
